RHEA:46608: non-specific serine/threonine protein kinase (part 8 of 10)

- Salmonella typhimurium (strain LT2 / SGSC1412 / ATCC 700720): rdoA, Serine/threonine protein kinase RdoA (Q8ZKU8; experimental; PMID:17302814)
- Schizosaccharomyces pombe (strain 972 / ATCC 24843) (Fission yeast): orb6, Serine/threonine-protein kinase orb6 (O13310); fin1, G2-specific protein kinase fin1 (O13839); hri1, Eukaryotic translation initiation factor 2-alpha kinase 1 (O13889); hrk1, Serine/threonine-protein kinase haspin homolog hrk1 (O13924); srb10, Serine/threonine-protein kinase srb10 (O13958); hal4, Serine/threonine-protein kinase hal4 (O14019); ppk11, Serine/threonine-protein kinase ppk11 (O14047); pit1, Sporulation protein kinase pit1 (O14132); wis4, MAP kinase kinase kinase wis4 (O14299); sid1, Serine/threonine-protein kinase sid1 (O14305); ksp1, Serine/threonine-protein kinase ksp1 (O14328); tor1, Serine/threonine-protein kinase tor1 (O14356; curator inference; PMID:12805221); rio1, Serine/threonine-protein kinase rio1 (O42650); cmk2, Calcium/calmodulin-dependent protein kinase type II (O42844; experimental; PMID:12135745); vps15, Serine/threonine-protein kinase vps15 (O42900); ppk30, Serine/threonine-protein kinase ppk30 (O43066); mde3, Sporulation protein kinase mde3 (O43077); ppk25, Serine/threonine-protein kinase ppk25 (O59697); oca2, Serine/threonine-protein kinase oca2 (O59763; by similarity); ark1, Aurora kinase (O59790); ppk23, Serine/threonine-protein kinase ppk23 (O60145); cki3, Casein kinase I homolog 3 (O74135); win1, MAP kinase kinase kinase win1 (O74304); ppk33, Serine/threonine-protein kinase ppk33 (O74426); pef1, Serine/threonine-protein kinase pef1 (O74456); SPCC70.05c, Probable serine/threonine-protein kinase C70.05c (O74526); ssp2, SNF1-like protein kinase ssp2 (O74536; by similarity); tel1, Serine/threonine-protein kinase tel1 (O74630); ppk27, Serine/threonine-protein kinase ppk27 (O74815); nak1, Serine/threonine-protein kinase nak1 (O75011); mph1, Serine/threonine-protein kinase mph1 (O94235; experimental; PMID:22521786, PMID:22660415); ppk31, Serine/threonine-protein kinase ppk31 (O94324); ppk35, Serine/threonine-protein kinase ppk35 (O94487); ire1, Sensor for unfolded proteins in the ER ire1 (O94537; physiological direction left-to-right; curator inference; PMID:15821139); srk1, Serine/threonine-protein kinase srk1 (O94547; experimental; PMID:15629716); ppk24, Serine/threonine-protein kinase ppk24, mitochondrial (O94647); bub1, Spindle assembly checkpoint serine/threonine-protein kinase bub1 (O94751; by similarity); cdc2, Cyclin-dependent kinase 1 (P04551; experimental; PMID:11486016); cdr1, Mitosis inducer protein kinase cdr1 (P07334); ran1, Negative regulator of sexual conjugation and meiosis (P08092); byr1, Protein kinase byr1 (P10506); kin1, Protein kinase kin1 (P22987); spk1, Mitogen-activated protein kinase spk1 (P27638); byr2, Protein kinase byr2 (P28829; by similarity); mik1, Mitosis inhibitor protein kinase mik1 (P30290); wis1, Protein kinase wis1 (P33886); chk1, Serine/threonine-protein kinase chk1 (P34208); pck1, Protein kinase C-like 1 (P36582); pck2, Protein kinase C-like 2 (P36583); csk1, Serine/threonine-protein kinase csk1 (P36615); dsk1, Protein kinase dsk1 (P36616); cek1, Serine/threonine-protein kinase cek1 (P38938); cka1, Casein kinase II subunit alpha (P40231; by similarity); cki1, Casein kinase I homolog 1 (P40233); cki2, Casein kinase I homolog 2 (P40234); hhp1, Casein kinase I homolog hhp1 (P40235); hhp2, Casein kinase I homolog hhp2 (P40236); pka1, cAMP-dependent protein kinase catalytic subunit (P40376); cdc7, Cell division control protein 7 (P41892); ssp1, Serine/threonine-protein kinase ssp1 (P50526); shk1, Serine/threonine-protein kinase shk1/pak1 (P50527); plo1, Serine/threonine-protein kinase plo1 (P50528; by similarity); sck1, Serine/threonine-protein kinase sck1 (P50530); hsk1, Cell cycle serine/threonine-protein kinase hsk1 (P50582); cdr2, Mitosis inducer protein kinase cdr2 (P87050); rad3, Protein kinase rad3 (Q02099); prp4, Serine/threonine-protein kinase prp4 (Q07538); cds1, Serine/threonine-protein kinase cds1 (Q09170); pom1, DYRK-family kinase pom1 (Q09690; experimental; PMID:19474792, PMID:24508166, PMID:25720772); ppk8, Serine/threonine-protein kinase ppk8 (Q09792); ppk5, Serine/threonine-protein kinase ppk5 (Q09815); ppk14, Serine/threonine-protein kinase ppk14 (Q09831); sty1, Mitogen-activated protein kinase sty1 (Q09892; physiological direction left-to-right; by similarity); sid2, Serine/threonine-protein kinase sid2 (Q09898); shk2, Serine/threonine-protein kinase shk2 (Q10056); ppk13, Serine/threonine-protein kinase ppk13 (Q10078); lkh1, Dual specificity protein kinase lkh1 (Q10156); mek1, Meiosis-specific serine/threonine-protein kinase mek1 (Q10292); sck2, Serine/threonine-protein kinase sck2 (Q10364); mkh1, MAP kinase kinase kinase mkh1 (Q10407); gsk3, Protein kinase gsk3 (Q10452); ksg1, Serine/threonine-protein kinase ksg1 (Q12701; experimental; PMID:12805221, PMID:22976295); psk1, Serine/threonine-protein kinase psk1 (Q12706; experimental; PMID:22976295); ppk18, Serine/threonine-protein kinase ppk18 (Q8TFG6); spm1, Mitogen-activated protein kinase spm1 (Q92398); cdk9, Probable cyclin-dependent kinase 9 (Q96WV9); ppk1, Serine/threonine-protein kinase ppk1 (Q9HFF4); gcn2, eIF-2-alpha kinase GCN2 (Q9HGN1; by similarity); ppk15, Serine/threonine-protein kinase ppk15 (Q9P6P3); cmk1, Calcium/calmodulin-dependent protein kinase type I (Q9P7I2); gad8, Serine/threonine-protein kinase gad8 (Q9P7J8; experimental; PMID:12805221); SPAP27G11.07c, EKC/KEOPS complex subunit SPAP27G11.07c (Q9P7N1; by similarity); mug51, Serine/threonine-protein kinase mug51 (Q9P7Q6; by similarity); rio2, Serine/threonine-protein kinase rio2 (Q9P7W5); spo4, Cell cycle protein kinase spo4 (Q9UQY9); gsk31, Protein kinase gsk31 (Q9URT9); ppk16, Serine/threonine-protein kinase ppk16 (Q9URY1); ppk29, Serine/threonine-protein kinase ppk29 (Q9USS2); ppk22, Serine/threonine-protein kinase ppk22 (Q9USX7); hri2, Eukaryotic translation initiation factor 2-alpha kinase 2 (Q9UTE5); ppk6, Serine/threonine-protein kinase ppk6 (Q9UTH3); ppk34, Serine/threonine-protein kinase ppk34 (Q9UU87); ppk21, Serine/threonine-protein kinase ppk21 (Q9Y7J6); tor2, Serine/threonine-protein kinase tor2 (Q9Y7K2; experimental; PMID:22976295); atg1, Serine/threonine-protein kinase atg1 (Q9Y7T4; by similarity); skh1, MAP kinase kinase skh1/pek1 (Q9Y884)
- Shewanella oneidensis (strain ATCC 700550 / JCM 31522 / CIP 106686 / LMG 19005 / NCIMB 14063 / MR-1): hipA, Serine/threonine-protein kinase toxin HipA (Q8EIX3; experimental; PMID:25056321)
- Solanum lycopersicum (Tomato) (Lycopersicon esculentum): PTI1, Pto-interacting protein 1 (Q41328; experimental; PMID:8521516); CURL3, Brassinosteroid LRR receptor kinase (Q8GUQ5)
- Streptococcus pneumoniae: stkP, Serine/threonine-protein kinase StkP (Q8KY50; experimental; PMID:15720398)
- Streptococcus pneumoniae (strain ATCC BAA-255 / R6): stkP, Serine/threonine-protein kinase StkP (Q8DNS0; experimental; PMID:22211696)
- Streptococcus pneumoniae serotype 2 (strain D39 / NCTC 7466): stkP, Serine/threonine-protein kinase StkP (Q04J43; experimental; PMID:22431591)
- Streptococcus pneumoniae serotype 4 (strain ATCC BAA-334 / TIGR4): stkP, Serine/threonine-protein kinase StkP (Q97PA9; experimental; PMID:20223804)
- Sulfolobus acidocaldarius (strain ATCC 33909 / DSM 639 / JCM 8929 / NBRC 15157 / NCIMB 11770): arnS, Serine/threonine-protein kinase ArnS (Q4J9K4; experimental; PMID:27731916)
- Synechococcus elongatus (strain ATCC 33912 / PCC 7942 / FACHB-805) (Anacystis nidulans R2): kaiC, Circadian clock oscillator protein KaiC (Q79PF4; physiological direction left-to-right and right-to-left; experimental; PMID:15347809, PMID:15347812, PMID:10618446, PMID:12727878, PMID:22304631)
- Synechocystis sp. (strain ATCC 27184 / PCC 6803 / Kazusa): spkD, Serine/threonine-protein kinase D (P54735; curator inference; PMID:12168951); spkF, Serine/threonine-protein kinase F (P73469; curator inference; PMID:12168951); kaiC2, Circadian clock protein KaiC2 (P73860; physiological direction left-to-right; curator inference; PMID:23449916); spkB, Serine/threonine-protein kinase B (P74297; curator inference; PMID:12732981); spkG, Serine/threonine-protein kinase G (P74451; experimental; PMID:29331018); kaiC3, Circadian clock protein KaiC3 (P74503; physiological direction left-to-right; curator inference; PMID:23449916); kaiC1, Circadian clock oscillator protein KaiC 1 (P74646; curator inference; PMID:23449916, PMID:31767776); spkC, Serine/threonine-protein kinase C (P74745; curator inference; PMID:12168951); spkA, Serine/threonine-protein kinase A (Q9FAB3; curator inference; PMID:11160079)
- Toxoplasma gondii: ROP34, Serine/threonine-protein kinase WNG2 (A0A7J6K7I9; by similarity); ROP35, Serine/threonine-protein kinase WNG1 (A0A7J6K7Y0; experimental; PMID:30850550); ROP18, Serine/threonine-protein kinase ROP18 (Q2PAY2; experimental; PMID:21147463, PMID:21203588, PMID:24129568, PMID:23144612); rop17, Serine/threonine-protein kinase ROP17 (Q2PAY3; experimental; PMID:24832449); Casein kinase I (Q6QNM1); PKG, cGMP-dependent protein kinase (Q8MMZ7; experimental; PMID:11897122, PMID:12455981)
- Tribolium castaneum (Red flour beetle): Pink1, Serine/threonine-protein kinase Pink1, mitochondrial (D6WMX4; experimental; PMID:22645651, PMID:24751536, PMID:25474007, PMID:26116755, PMID:26784449, PMID:28980524, PMID:29475881, PMID:29991771, PMID:32484300)
- Trypanosoma brucei brucei: CK1.2, Casein kinase I isoform 2 (B9VVJ6; physiological direction left-to-right; experimental; PMID:19450734, PMID:27002830); CRK1, Cell division control protein 2 homolog 1 (P38973); CRK2, Cell division control protein 2 homolog 2 (P54665); CRK3, Cell division control protein 2 homolog 3 (P54666); NRKB, Putative serine/threonine-protein kinase B (Q03428); NRKA, Putative serine/threonine-protein kinase A (Q08942)
- Trypanosoma brucei brucei (strain 927/4 GUTat10.1): AUK1, Aurora kinase B (Q384J7; experimental; PMID:16835447, PMID:17940067, PMID:19320832, PMID:19750216, PMID:24224936, PMID:39196069); TLK2, Serine/threonine-protein kinase tousled-like 2 (Q57YS8; experimental; PMID:17940067)
- Vaccinia virus (strain Western Reserve) (VACV) (Vaccinia virus (strain WR)): OPG187, B1 kinase (P16913; experimental; PMID:1602551); OPG054, Serine/threonine-protein kinase 2 (Q89121)
- Xenopus laevis (African clawed frog): map3k13-b, Mitogen-activated protein kinase kinase kinase 13-B (A7J1T0); map3k13-a, Mitogen-activated protein kinase kinase kinase 13-A (A7J1T2); stk10-a, Serine/threonine-protein kinase 10-A (B7ZR30); limk1, LIM domain kinase 1 (O42565; physiological direction left-to-right; by similarity); raf1, RAF proto-oncogene serine/threonine-protein kinase (P09560; physiological direction left-to-right; by similarity); rps6ka, Ribosomal protein S6 kinase 2 alpha (P10665); Ribosomal protein S6 kinase 2 beta (P10666); mos, Serine/threonine-protein kinase mos (P12965); cdk7, Cyclin-dependent kinase 7 (P20911; by similarity); cdk2, Cyclin-dependent kinase 2 (P23437; experimental; PMID:10202150); cdk1-b, Cyclin-dependent kinase 1-B (P24033; by similarity); mapk1, Mitogen-activated protein kinase 1 (P26696); csnk2a1, Casein kinase II subunit alpha (P28020; by similarity); cdk1-a, Cyclin-dependent kinase 1-A (P35567; by similarity); map2k3, Dual specificity mitogen-activated protein kinase kinase 3 (P39746); mapk14, Mitogen-activated protein kinase 14 (P47812); cdk5, Cyclin-dependent-like kinase 5 (P51166); csnk1a1, Casein kinase I isoform alpha (P67963); plk1, Serine/threonine-protein kinase PLK1 (P70032); map2k1, Dual specificity mitogen-activated protein kinase kinase 1 (Q05116); map2k2, Dual specificity mitogen-activated protein kinase kinase 2 (Q07192); dyrk1a, Dual specificity tyrosine-phosphorylation-regulated kinase 1A (Q2TAE3; by similarity); ulk3, Serine/threonine-protein kinase ULK3 (Q4V7Q6; by similarity); cdk9-a, Cyclin-dependent kinase 9-A (Q4V862); mapk15, Mitogen-activated protein kinase 15 (Q501Q9); csnk1d, Casein kinase I isoform delta (Q5BP74; physiological direction left-to-right; experimental; PMID:15893604); hunk-a, Hormonally up-regulated neu tumor-associated kinase homolog A (Q5XHI9; by similarity); cdk8, Cyclin-dependent kinase 8 (Q66KH9); dstyk, Dual serine/threonine and tyrosine protein kinase (Q67E01); mast3, Microtubule-associated serine/threonine-protein kinase 3 (Q6AX33); taok3, Serine/threonine-protein kinase TAO3 (Q6DD27); aurkb-a, Aurora kinase B-A (Q6DE08; experimental; PMID:11350965, PMID:12221116); chek1, Serine/threonine-protein kinase Chk1 (Q6DE87; experimental; PMID:11133168, PMID:14767054); tbk1, Serine/threonine-protein kinase TBK1 (Q6DFJ6; by similarity); cdk14, Cyclin-dependent kinase 14 (Q6DJM7); sgk1-b, Serine/threonine-protein kinase Sgk1-B (Q6GLY8); taok2, Serine/threonine-protein kinase TAO2 (Q6GPK9); aurkb-b, Aurora kinase B-B (Q6GPL3; by similarity); sgk1-a, Serine/threonine-protein kinase Sgk1-A (Q6GPN6); stk3, Serine/threonine-protein kinase 3 (Q6IP06); akt2-b, RAC-beta serine/threonine-protein kinase B (Q6IP76; by similarity); csnk1g1, Casein kinase I isoform gamma-1 (Q6NRT0); mastl, Serine/threonine-protein kinase greatwall (Q6NTJ3; experimental; PMID:21164013, PMID:21164014); taok1-a, Serine/threonine-protein kinase TAO1-A (Q6NU21); pdik1-a, Serine/threonine-protein kinase pdik1l-A (Q6NU47); pdik1-b, Serine/threonine-protein kinase pdik1l-B (Q6NU98); mknk2, MAP kinase-interacting serine/threonine-protein kinase 2 (Q6P431); stk4, Serine/threonine-protein kinase 4 (Q6PA14; physiological direction left-to-right; by similarity); plk4, Serine/threonine-protein kinase PLK4 (Q6PAD2); hunk-b, Hormonally up-regulated neu tumor-associated kinase homolog B (Q6VZ17; by similarity); prkcb, Protein kinase C beta type (Q7LZQ8; by similarity); map3k10, Mitogen-activated protein kinase kinase kinase 10 (Q7T2V3); akt2-a, RAC-beta serine/threonine-protein kinase A (Q7ZX15; by similarity); cdk9-b, Cyclin-dependent kinase 9-B (Q7ZX42); taok1-b, Serine/threonine-protein kinase TAO1-B (Q7ZYJ0); nek9, Serine/threonine-protein kinase Nek9 (Q7ZZC8; physiological direction left-to-right; by similarity); pak3, Serine/threonine-protein kinase PAK 3 (Q8AXB4); nlk.2, Serine/threonine-protein kinase NLK2 (Q8QGV6; experimental; PMID:17785444); mapk8, Mitogen-activated protein kinase 8 (Q8QHK8); stk11, Serine/threonine-protein kinase stk11 (Q91604; by similarity); pkmyt1, Membrane-associated tyrosine- and threonine-specific cdc2-inhibitory kinase (Q91618; experimental; PMID:7569953); cdk4, Cyclin-dependent kinase 4 (Q91727); aurka-b, Aurora kinase A-B (Q91819; by similarity); aurka-a, Aurora kinase A-A (Q91820; experimental; PMID:10329703, PMID:9454730); melk, Maternal embryonic leucine zipper kinase (Q91821); pim3, Serine/threonine-protein kinase pim-3 (Q91822); akt1, RAC-alpha serine/threonine-protein kinase (Q98TY9; by similarity); atr, Serine/threonine-protein kinase atr (Q9DE14; physiological direction left-to-right; by similarity); prkdc, DNA-dependent protein kinase catalytic subunit (Q9DEI1; by similarity); camk2d, Calcium/calmodulin-dependent protein kinase type II delta chain (Q9DG02); mknk1, MAP kinase-interacting serine/threonine-protein kinase 1 (Q9YGW0; by similarity)
- AKT8 murine leukemia virus: V-AKT, AKT kinase-transforming protein (P31748)
- Acanthamoeba polyphaga mimivirus (APMV): MIMI_L673, Putative serine/threonine-protein kinase L673 (Q5UNT1); MIMI_L670, Putative serine/threonine-protein kinase L670 (Q5UNT4); MIMI_R679, Putative serine/threonine-protein kinase R679 (Q5UNT7); MIMI_L268, Putative serine/threonine-protein kinase L268 (Q5UPU3); MIMI_R301, Putative serine/threonine-protein kinase R301 (Q5UPZ2); MIMI_L205, Putative serine/threonine-protein kinase L205 (Q5UQ24); MIMI_R517, Putative serine/threonine-protein kinase R517/R518 (Q5UQ78); MIMI_L232, Putative serine/threonine-protein kinase L232 (Q5UQC1); MIMI_R818, Putative serine/threonine-protein kinase/receptor R818 (Q5UQG7); MIMI_R400, Putative serine/threonine-protein kinase R400 (Q5UQJ6); MIMI_R826, Putative serine/threonine-protein kinase/receptor R826 (Q7T6X2); MIMI_R436, Putative serine/threonine-protein kinase R436 (Q7T6Y1); MIMI_R831, Putative serine/threonine-protein kinase/receptor R831 (Q7T6Y2)
- Acaryochloris marina (strain MBIC 11017): kaiC, Circadian clock oscillator protein KaiC (Q6L8L1; by sequence model)
- Aedes aegypti (Yellowfever mosquito) (Culex aegypti): SAK, Serine/threonine-protein kinase PLK4 (Q16W24); Cdk8, Cyclin-dependent kinase 8 (Q17IE8)
- African swine fever virus (isolate Pig/Kenya/KEN-50/1950) (ASFV): Ken-133, Serine/threonine-protein kinase 1 (P0C8F4)
- African swine fever virus (isolate Tick/Malawi/Lil 20-1/1983) (ASFV): Mal-129, Serine/threonine-protein kinase 1 (P34206)
- African swine fever virus (isolate Tick/South Africa/Pretoriuskop Pr4/1996) (ASFV): Pret-133, Serine/threonine-protein kinase 1 (P0C8F2)
- African swine fever virus (isolate Warthog/Namibia/Wart80/1980) (ASFV): War-131, Serine/threonine-protein kinase 1 (P0C8F3)
- African swine fever virus (strain Badajoz 1971 Vero-adapted) (Ba71V) (ASFV): Ba71V-121, Serine/threonine-protein kinase 1 (P42493)
- Ailuropoda melanoleuca (Giant panda): CDK12, Cyclin-dependent kinase 12 (D2H526); MASTL, Serine/threonine-protein kinase greatwall (D2HXI8; by similarity); DCLK2, Serine/threonine-protein kinase DCLK2 (D2I3C6)
- Ajellomyces capsulatus (Darling's disease fungus) (Histoplasma capsulatum): CDC2, Cyclin-dependent kinase 1 (P54119; by similarity)
- Alternaria brassicicola (Dark leaf spot agent): HOG1, Mitogen-activated protein kinase HOG1 (Q52PH6; physiological direction left-to-right; by similarity)
- Ancylostoma caninum (Dog hookworm): JNK-1, Stress-activated protein kinase JNK-1 (Q9U6D2)
- Anoxybacillus flavithermus (strain DSM 21510 / WK1): spoIIAB, Anti-sigma F factor (B7GKG6; by sequence model)
- Antirrhinum majus (Garden snapdragon): CDC2A, Cell division control protein 2 homolog A (Q38772); CDC2B, Cell division control protein 2 homolog B (Q38773); CDC2C, Cell division control protein 2 homolog C (Q38774); CDC2D, Cell division control protein 2 homolog D (Q38775)
- Aotus nancymaae (Ma's night monkey): STK4, Serine/threonine-protein kinase 4 (A4K2W5; physiological direction left-to-right; by similarity)
- Apis mellifera (Honeybee): DSTYK, Dual serine/threonine and tyrosine protein kinase (Q1L6Q1; by similarity)
- Aplysia californica (California sea hare): Spermatozoon-associated protein kinase (P21901); PRKC1, Calcium-dependent protein kinase C (Q16974); PRKC2, Calcium-independent protein kinase C (Q16975)
- Apteryx australis (Southern brown kiwi): MOS, Serine/threonine-protein kinase mos (P87347)
- Archaeoglobus fulgidus (strain ATCC 49558 / DSM 4304 / JCM 9628 / NBRC 100126 / VC-16): rio1, RIO-type serine/threonine-protein kinase Rio1 (O28471); AF_0665, Probable serine/threonine-protein kinase BUD32 homolog (O29592; by similarity); rio2, RIO-type serine/threonine-protein kinase Rio2 (O30245)
- Arthrobotrys oligospora (strain ATCC 24927 / CBS 115.81 / DSM 1491) (Nematode-trapping fungus) (Didymozoophaga oligospora): TPK2, cAMP-dependent protein kinase catalytic subunit (G1X456; by similarity); HOG1, Mitogen-activated protein kinase HOG1 (G1XJZ4; physiological direction left-to-right; by similarity)
- Ascaris suum (Pig roundworm) (Ascaris lumbricoides): CAPK, cAMP-dependent protein kinase catalytic subunit (P49673)
- Aspergillus clavatus (strain ATCC 1007 / CBS 513.65 / DSM 816 / NCTC 3887 / NRRL 1 / QM 1276 / 107): mpkC, Mitogen-activated protein kinase mpkC (A1CAF0); atg1, Serine/threonine-protein kinase atg1 (A1CHL6; by similarity); ssn3, Serine/threonine-protein kinase ssn3 (A1CL96); bud32, EKC/KEOPS complex subunit bud32 (A1CLD2; by similarity); hog1, Mitogen-activated protein kinase hog1 (A1CPG7; physiological direction left-to-right; by similarity)
- Aspergillus fischeri (strain ATCC 1020 / DSM 3700 / CBS 544.65 / FGSC A1164 / JCM 1740 / NRRL 181 / WB 181) (Neosartorya fischeri): atg1, Serine/threonine-protein kinase atg1 (A1CX69; by similarity); hog1, Mitogen-activated protein kinase hog1 (A1D2C9; physiological direction left-to-right; by similarity); ssn3, Serine/threonine-protein kinase ssn3 (A1D624); mpkc, Mitogen-activated protein kinase mpkC (A1DES4)
- Aspergillus fumigatus (strain CBS 144.89 / FGSC A1163 / CEA10) (Neosartorya fumigata): mkk2, Mitogen-activated protein kinase kinae mkk2 (B0XPE4; physiological direction left-to-right; curator inference; PMID:19715768); sakA, Mitogen-activated protein kinase sakA (B0XR80; physiological direction left-to-right; curator inference; PMID:26878695); bck1, Mitogen-activated protein kinase kinae kinase bck1 (B0XXN8; physiological direction left-to-right; curator inference; PMID:19715768); mpkC, Mitogen-activated protein kinase mpkC (B0Y462; physiological direction left-to-right; curator inference; PMID:26878695); mpkA, Mitogen-activated protein kinase mpkA (B0Y4X4; physiological direction left-to-right; curator inference; PMID:17981060); mpkB, Mitogen-activated protein kinase mpkB (B0Y8W7; physiological direction left-to-right; curator inference; PMID:30914505); AFUB_078980, Serine/threonine protein kinase AFUB_078980 (B0Y8Y4; curator inference)
- Aspergillus glaucus (Eurotium herbariorum): hog1, Mitogen-activated protein kinase hog1 (Q38HL5; physiological direction left-to-right; by similarity)
- Aspergillus niger: pkcA, Protein kinase C-like (Q00078)
- Aspergillus niger (strain ATCC MYA-4892 / CBS 513.88 / FGSC A1513): sepH, Cytokinesis protein sepH (A2QHV0; by similarity); atg1, Serine/threonine-protein kinase atg1 (A2QIL5; by similarity); mpkC, Mitogen-activated protein kinase mpkC (A2QN07); hog1, Mitogen-activated protein kinase hog1 (A2QRF6; physiological direction left-to-right; by similarity); ssn3, Serine/threonine-protein kinase ssn3 (A2QU77)
- Aspergillus oryzae (strain ATCC 42149 / RIB 40) (Yellow koji mold): bud32, EKC/KEOPS complex subunit bud32 (Q2U3T8; by similarity); mpkC, Mitogen-activated protein kinase mpkC (Q2U469); tel1, Serine/threonine-protein kinase tel1 (Q2U639); ssn3, Serine/threonine-protein kinase SSN3 (Q2UC58); atg1, Serine/threonine-protein kinase atg1 (Q2UGZ7; by similarity); ste20, Serine/threonine-protein kinase ste20 (Q2ULU3)
- Aspergillus terreus (strain NIH 2624 / FGSC A1156): mpkC, Mitogen-activated protein kinase mpkC (Q0CIC7); sepH, Cytokinesis protein sepH (Q0CL79; by similarity); atg1, Serine/threonine-protein kinase atg1 (Q0CLX3; by similarity); ssn3, Serine/threonine-protein kinase ssn3 (Q0CQK1); hog1, Mitogen-activated protein kinase hog1 (Q0D0P5; physiological direction left-to-right; by similarity)
- Atheris nitschei (Great lakes bush viper): MOS, Serine/threonine-protein kinase mos (Q8QHF0)
- Atheris squamigera (Variable bush viper): MOS, Serine/threonine-protein kinase mos (Q8AX02)
- Aureobasidium melanogenum (Aureobasidium pullulans var. melanogenum): HOG1, Mitogen-activated protein kinase HOG1 (A0A5B9GBF0; physiological direction left-to-right; by similarity)
- Autographa californica nuclear polyhedrosis virus (AcMNPV): PK1, Serine/threonine-protein kinase 1 (P41415); PK2, Probable serine/threonine-protein kinase 2 (P41676)
- Avian retrovirus IC10: V-RMIL, Serine/threonine-protein kinase-transforming protein Rmil (P10533)
- Avian retrovirus MH2: V-MIL, Serine/threonine-protein kinase-transforming protein mil (P00531)
- Avian rous-associated virus type 1: V-RMIL, Serine/threonine-protein kinase-transforming protein Rmil (P27966)
- Bacillus anthracis: spoIIAB, Anti-sigma F factor (Q81MF4; by sequence model); prkC, Serine/threonine-protein kinase PrkC (Q81WH6); rsbW, Serine-protein kinase RsbW (Q9K5J7; by sequence model)
- Bacillus anthracis (strain A0248): rsbW, Serine-protein kinase RsbW (C3P2P9; by sequence model); spoIIAB, Anti-sigma F factor (C3P7L0; by sequence model)
- Bacillus anthracis (strain CDC 684 / NRRL 3495): rsbW, Serine-protein kinase RsbW (C3LD19; by sequence model); spoIIAB, Anti-sigma F factor (C3LIU0; by sequence model)
- Bacillus cereus (strain 03BB102): spoIIAB, Anti-sigma F factor (C1EQU8; by sequence model); rsbW, Serine-protein kinase RsbW (C1EZZ5; by sequence model)
- Bacillus cereus (strain AH187): spoIIAB, Anti-sigma F factor (B7HN53; by sequence model); rsbW, Serine-protein kinase RsbW (B7HYQ6; by sequence model)
- Bacillus cereus (strain AH820): rsbW, Serine-protein kinase RsbW (B7JCS0; by sequence model); spoIIAB, Anti-sigma F factor (B7JLS6; by sequence model)
- Bacillus cereus (strain ATCC 10987 / NRS 248): spoIIAB, Anti-sigma F factor (Q731M3; by sequence model); rsbW, Serine-protein kinase RsbW (Q73CI0; by sequence model)
- Bacillus cereus (strain ATCC 14579 / DSM 31 / CCUG 7414 / JCM 2152 / NBRC 15305 / NCIMB 9373 / NCTC 2599 / NRRL B-3711): spoIIAB, Anti-sigma F factor (Q819B3; by sequence model); rsbW, Serine-protein kinase RsbW (Q81H23; by sequence model)
- Bacillus cereus (strain B4264): spoIIAB, Anti-sigma F factor (B7H965; by sequence model); rsbW, Serine-protein kinase RsbW (B7HFX0; by sequence model)
- Bacillus cereus (strain G9842): rsbW, Serine-protein kinase RsbW (B7IK73; by sequence model); spoIIAB, Anti-sigma F factor (B7IWI6; by sequence model)
- Bacillus cereus (strain Q1): rsbW, Serine-protein kinase RsbW (B9ISD5; by sequence model); spoIIAB, Anti-sigma F factor (B9IWT7; by sequence model)
- Bacillus cereus (strain ZK / E33L): spoIIAB, Anti-sigma F factor (Q635K7; by sequence model); rsbW, Serine-protein kinase RsbW (Q63F14; by sequence model)
- Bacillus cytotoxicus (strain DSM 22905 / CIP 110041 / 391-98 / NVH 391-98): spoIIAB, Anti-sigma F factor (A7GS97; by sequence model)
- Bacillus licheniformis: rsbW, Serine-protein kinase RsbW (O50231; by sequence model); spoIIAB, Anti-sigma F factor (P26778; by sequence model)
- Bacillus licheniformis (strain ATCC 14580 / DSM 13 / JCM 2505 / CCUG 7422 / NBRC 12200 / NCIMB 9375 / NCTC 10341 / NRRL NRS-1264 / Gibson 46): spoIIAB, Anti-sigma F factor (Q65HU3; by sequence model); rsbW, Serine-protein kinase RsbW (Q65N49; by sequence model)
- Bacillus mycoides (strain KBAB4) (Bacillus weihenstephanensis): spoIIAB, Anti-sigma F factor (A9VFH8; by sequence model); rsbW, Serine-protein kinase RsbW (A9VHG0; by sequence model)
- Bacillus pumilus (strain SAFR-032): rsbW, Serine-protein kinase RsbW (A8FA73; by sequence model); spoIIAB, Anti-sigma F factor (A8FET0; by sequence model)
- Bacillus thuringiensis (strain Al Hakam): rsbW, Serine-protein kinase RsbW (A0RAL4; by sequence model); spoIIAB, Anti-sigma F factor (A0RI78; by sequence model)
- Bacillus thuringiensis subsp. konkukian (strain 97-27): spoIIAB, Anti-sigma F factor (Q6HE93; by sequence model); rsbW, Serine-protein kinase RsbW (Q6HMH0; by sequence model)
- Bacillus velezensis (strain DSM 23117 / BGSC 10A6 / LMG 26770 / FZB42) (Bacillus amyloliquefaciens subsp. plantarum): rsbW, Serine-protein kinase RsbW (A7Z1M9; by sequence model); spoIIAB, Anti-sigma F factor (A7Z692; by sequence model)
- Badhamia polycephala (Many-headed slime mold) (Physarum polycephalum): Actin-fragmin kinase (P80197); Serine/threonine-protein kinase SRPK (Q45FA5; by similarity)
- Beauveria bassiana (White muscardine disease fungus) (Tritirachium shiotae): HOG1, Mitogen-activated protein kinase HOG1 (Q6PWX2; physiological direction left-to-right; by similarity)
- Beauveria bassiana (strain ARSEF 2860) (White muscardine disease fungus) (Tritirachium shiotae): ATG1, Serine/threonine-protein kinase ATG1 (J4W0G2; by similarity)
- Bifidobacterium longum (strain NCC 2705): pknA2, Probable serine/threonine-protein kinase pknA2 (Q8G4G1); pknB, Probable serine/threonine-protein kinase PknB (Q8G6P9)
- Blastobotrys adeninivorans (Yeast) (Arxula adeninivorans): hog1, Mitogen-activated protein kinase hog1 (Q702W0; physiological direction left-to-right; by similarity)
- Blumeria graminis (Powdery mildew) (Oidium monilioides): HOG1, Mitogen-activated protein kinase HOG1 (Q8TGA9; physiological direction left-to-right; by similarity)
- Bordetella bronchiseptica (strain ATCC BAA-588 / NCTC 13252 / RB50) (Alcaligenes bronchisepticus): btrW, Serine/threonine-protein kinase BtrW (Q7WLV0)
- Botrytis cinerea (Noble rot fungus) (Botryotinia fuckeliana): atg1, Serine/threonine-protein kinase ATG1 (Q6H9I1; by similarity)
- Botrytis cinerea (strain B05.10) (Noble rot fungus) (Botryotinia fuckeliana): hog1, Mitogen-activated protein kinase hog1 (A1IVT7; physiological direction left-to-right; by similarity); atg1, Serine/threonine-protein kinase atg1 (A6RYB8; by similarity)
- Bovine herpesvirus 1.2 (strain ST) (BoHV-1) (Infectious bovine rhinotracheitis virus): Serine/threonine-protein kinase US3 homolog (Q08097)
- Brassica oleracea var. viridis (Flowering kale) (Brassica oleracea var. acephala): SRK6, Putative serine/threonine-protein kinase receptor (Q09092)
- Caenorhabditis briggsae: mbk-2, Dual specificity tyrosine-phosphorylation-regulated kinase mbk-2 (A8WJR8; by similarity); kin-29, Serine/threonine-protein kinase kin-29 (A8WRV1; by similarity); vrk-1, Serine/threonine-protein kinase VRK1 (A8WU31; by similarity); pkc-3, Protein kinase C-like 3 (A8WUG4; by similarity); let-502, Rho-associated protein kinase let-502 (A8WVU9; by similarity); mom-4, Mitogen-activated protein kinase kinase kinase mom-4 (A8WWX1; by similarity); unc-43, Calcium/calmodulin-dependent protein kinase type II (A8WXF6; by similarity); par-1, Serine/threonine-protein kinase par-1 (A8WYE4; by similarity); par-4, Serine/threonine-protein kinase par-4 (A8X0C4; by similarity); mbk-1, Dual specificity tyrosine-phosphorylation-regulated kinase mbk-1 (A8X4H1; by similarity); egl-4, cGMP-dependent protein kinase egl-4 (A8X6H1; by similarity); cmk-1, Calcium/calmodulin-dependent protein kinase type 1 (A8X6H4; by similarity); dlk-1, Mitogen-activated protein kinase kinase kinase dlk-1 (A8X775; by similarity); cdk-1, Cyclin-dependent kinase 1 (A8XA58; by similarity); sax-1, Serine/threonine-protein kinase sax-1 (A8XJL7; by similarity); CBG14305, cAMP-dependent protein kinase, catalytic subunit-like (A8XJQ6; by similarity); cst-1, Serine/threonine-protein kinase cst-1 (A8XJW8; by similarity); sgk-1, Serine/threonine-protein kinase sgk-1 (A8XNJ6; by similarity); dkf-2, Serine/threonine-protein kinase dkf-2 (A8XQD5; by similarity); lit-1, Serine/threonine kinase NLK (A8XSC1; by similarity); kin-1, cAMP-dependent protein kinase catalytic subunit (A8XW88; by similarity); dkf-1, Serine/threonine-protein kinase dkf-1 (A8XWC4; by similarity); cdk-8, Cyclin-dependent kinase 8 (P0C661); smg-1, Serine/threonine-protein kinase smg-1 (Q61CW2); spk-1, Serine/threonine-protein kinase spk-1 (Q61IS6; by similarity); chk-1, Serine/threonine-protein kinase chk-1 (Q61RA2); lin-45, Raf homolog serine/threonine-protein kinase (Q61UC4; by similarity); air-2, Aurora/IPL1-related protein kinase 2 (Q61XD3); zyg-1, Probable serine/threonine-protein kinase zyg-1 (Q621J7); wee-1.3, Membrane-associated tyrosine- and threonine-specific cdc2-inhibitory kinase wee-1.3 (Q626B1; by similarity)
- Caldanaerobacter subterraneus subsp. tengcongensis (strain DSM 15242 / JCM 11007 / NBRC 100824 / MB4) (Thermoanaerobacter tengcongensis): sps1, Probable serine/threonine-protein kinase Sps1 (Q8R9T6); spoIIAB, Anti-sigma F factor (Q8RAA8; by sequence model)
- Callithrix jacchus (White-tufted-ear marmoset) (Simia Jacchus): CDK14, Cyclin-dependent kinase 14 (B0VXE8)
- Candida albicans (Yeast): CLA4, Serine/threonine-protein kinase CLA4 (O14427); CST20, Serine/threonine-protein kinase CST20 (P0CY23); STE7, Serine/threonine-protein kinase STE7 homolog (P0CY25); PKC1, Protein kinase C-like 1 (P43057); MKC1, Mitogen-activated protein kinase MKC1 (P43068); SNF1, Carbon catabolite-derepressing protein kinase (P52497); PHO85, Negative regulator of the PHO system (Q9HGY5)
- Candida albicans (strain WO-1) (Yeast): CEK1, Extracellular signal-regulated kinase 1 (C4YGK0); HST7, Serine/threonine-protein kinase STE7 homolog (C4YLK8); CST20, Serine/threonine-protein kinase CST20 (C4YRB7)
- Candida glabrata (strain ATCC 2001 / BCRC 20586 / JCM 3761 / NBRC 0622 / NRRL Y-65 / CBS 138) (Yeast) (Nakaseomyces glabratus): SNF1, Carbon catabolite-derepressing protein kinase (Q00372); HOG1, Mitogen-activated protein kinase HOG1 (Q6FIU2; physiological direction left-to-right; by similarity); KKQ8, Probable serine/threonine-protein kinase KKQ8 (Q6FJ85); SSN3, Serine/threonine-protein kinase SSN3 (Q6FKC6); PHO85, Negative regulator of the PHO system (Q6FKD4); ATG1, Serine/threonine-protein kinase ATG1 (Q6FL58; physiological direction left-to-right; by similarity); STE20, Serine/threonine-protein kinase STE20 (Q6FN53); CBK1, Serine/threonine-protein kinase CBK1 (Q6FP74); BUR1, Serine/threonine-protein kinase BUR1 (Q6FQ83); HAL5, Serine/threonine-protein kinase HAL5 (Q6FQH2); PTK2, Serine/threonine-protein kinase PTK2 (Q6FRE7); VPS15, non-specific serine/threonine protein kinase (Q6FRH8; physiological direction left-to-right; by similarity); TEL1, Serine/threonine-protein kinase TEL1 (Q6FRZ9); BUD32, EKC/KEOPS complex subunit BUD32 (Q6FTW0; by similarity); KSP1, Serine/threonine-protein kinase KSP1 (Q6FUI0; curator inference; PMID:41718479); IPL1, Aurora kinase (Q6FV07); MEC1, Serine/threonine-protein kinase MEC1 (Q6FX42)
- Candida tropicalis (Yeast): SNF1, Carbon catabolite-derepressing protein kinase (O94168)
- Candidozyma auris (Yeast) (Candida auris): HOG1, Mitogen-activated protein kinase HOG1 (A0A2H0ZKS0; physiological direction left-to-right; by similarity)
- Canis lupus familiaris (Dog) (Canis familiaris): AURKA, Aurora kinase A (A0A8I3S724; by similarity); NLK, Serine/threonine-protein kinase NLK (E2QWQ2; by similarity); MASTL, Serine/threonine-protein kinase greatwall (E2RJI4; by similarity); MAPK14, Mitogen-activated protein kinase 14 (O02812; by similarity); MAP2K2, Dual specificity mitogen-activated protein kinase kinase 2 (Q1HG70; by similarity); DSTYK, Dual serine/threonine and tyrosine protein kinase (Q4VSN4); NME1, Nucleoside diphosphate kinase A (Q50KA9; physiological direction left-to-right; by similarity); PRKCD, Protein kinase C delta type (Q5PU49; by similarity); PRKACA, cAMP-dependent protein kinase catalytic subunit alpha (Q8MJ44; by similarity); PRKDC, DNA-dependent protein kinase catalytic subunit (Q8WN22; by similarity)
- Capsicum annuum (Capsicum pepper): MK2, Mitogen-activated protein kinase 2 (Q9LKZ1; by similarity); MK1, Mitogen-activated protein kinase 1 (Q9LKZ2; by similarity)
- Cavia porcellus (Guinea pig): SLK, STE20-like serine/threonine-protein kinase (O55092)
- Ceratodon purpureus (Fire moss) (Dicranum purpureum): PHY1, Light-sensor Protein kinase (P25848)
- Cercopithecine herpesvirus 9 (strain DHV) (CeHV-9) (Simian varicella virus): US2, Serine/threonine-protein kinase US3 homolog (Q04543)
- Chaetomium globosum (strain ATCC 6205 / CBS 148.51 / DSM 1962 / NBRC 6347 / NRRL 1970) (Soil fungus): SSN3, Serine/threonine-protein kinase SSN3 (Q2GYV9); HOG1, Mitogen-activated protein kinase HOG1 (Q2H332; physiological direction left-to-right; by similarity); ATG1, Serine/threonine-protein kinase ATG1 (Q2H6X2; by similarity); BUD32, EKC/KEOPS complex subunit BUD32 (Q2HGY8; by similarity)
- Chlamydia abortus (strain DSM 27085 / S26/3) (Chlamydophila abortus): pknD, Serine/threonine-protein kinase PknD (Q5L5J7; by sequence model)
- Chlamydia caviae (strain ATCC VR-813 / DSM 19441 / 03DC25 / GPIC) (Chlamydophila caviae): pknD, Serine/threonine-protein kinase PknD (Q822K5; by sequence model); pkn1, Serine/threonine-protein kinase pkn1 (Q822R1)
- Chlamydia felis (strain Fe/C-56) (Chlamydophila felis): pknD, Serine/threonine-protein kinase PknD (Q255D2; by sequence model)
- Chlamydia muridarum (strain MoPn / Nigg): pknD, Serine/threonine-protein kinase PknD (Q9PK92; by sequence model); pkn1, Serine/threonine-protein kinase pkn1 (Q9PKP3)
- Chlamydia pneumoniae (Chlamydophila pneumoniae): pkn1, Serine/threonine-protein kinase pkn1 (Q7AJA5); pknD, Serine/threonine-protein kinase PknD (Q9Z986; by sequence model)
- Chlamydia trachomatis serovar A (strain ATCC VR-571B / DSM 19440 / HAR-13): pknD, Serine/threonine-protein kinase PknD (Q3KM61; by sequence model)
- Chlamydia trachomatis serovar D (strain ATCC VR-885 / DSM 19411 / UW-3/Cx): pkn1, Serine/threonine-protein kinase Pkn1 (P0DPS7; by similarity); pknD, Serine/threonine-protein kinase PknD (P0DPS8; by sequence model)
- Chlamydia trachomatis serovar L2b (strain UCH-1/proctitis): pknD, Serine/threonine-protein kinase PknD (B0BBT2; by sequence model)
- Chlorocebus aethiops (Green monkey) (Cercopithecus aethiops): STK4, Serine/threonine-protein kinase 4 (A4K2Y1; physiological direction left-to-right; by similarity); MOS, Proto-oncogene serine/threonine-protein kinase mos (P10650)
- Ciconia nigra (Black stork) (Ardea nigra): MOS, Serine/threonine-protein kinase mos (Q90XV8)
- Clostridium acetobutylicum (strain ATCC 824 / DSM 792 / JCM 1419 / IAM 19013 / LMG 5710 / NBRC 13948 / NRRL B-527 / VKM B-1787 / 2291 / W): spoIIAB, Anti-sigma F factor (Q97GQ9; by sequence model); CA_C1728, Probable serine/threonine-protein kinase CA_C1728 (Q97IC2)
- Clostridium beijerinckii (strain ATCC 51743 / NCIMB 8052) (Clostridium acetobutylicum): spoIIAB, Anti-sigma F factor (A6LRL7; by sequence model)
- Clostridium botulinum (strain Alaska E43 / Type E3): spoIIAB, Anti-sigma F factor (B2V2G9; by sequence model)
- Clostridium botulinum (strain Eklund 17B / Type B): spoIIAB, Anti-sigma F factor (B2TLY1; by sequence model)
